(2S,3R)-2-hydroxy-3-(1H-indol-3-yl)butanoate (cpd34552) in ModelSEED biochemistry

formula C12H12NO3, charge -1, mass 218.232; SMILES C[C@H](c1c[nH]c2ccccc12)[C@H](O)C(=O)[O-]; InChIKey NUFXPJOTSOMKFZ-HQJQHLMTSA-M

Synonyms: (2S,3R)-2-hydroxy-3-(indol-3-yl)butanoate; indolmycenate; indolmycenic acid

MetaCyc CPD-18934; ChEBI 131783

Consumed in:
- ATP + 4,5-dehydro-L-arginine + (2S,3R)-2-hydroxy-3-(1H-indol-3-yl)butanoate <=> PPi + AMP + (2R,4E)-2-amino-5-({[(2S,3R)-2-hydroxy-3-(1H-indol-3-yl)butanamido]methanimidoyl}amino)pent-4-enoate (rxn44507)
- NAD + (2S,3R)-2-hydroxy-3-(1H-indol-3-yl)butanoate <=> NADH + H+ + (S)-beta-Methylindolepyruvate (rxn48401, EC 1.1.1.397)